A biochemical reaction

Equation:
7beta-Hydroxy-3-oxochol-24-oyl-CoA + NAD+ <=> 7beta-Hydroxy-3-oxochol-4-en-24-oyl-CoA + NADH + H+

Compounds:
- NAD+ (C00003, C21H28N7O14P2)
- NADH (C00004, C21H29N7O14P2)
- H+ (C00080, H)
- 7beta-Hydroxy-3-oxochol-24-oyl-CoA (C21911, C45H72N7O19P3S)
- 7beta-Hydroxy-3-oxochol-4-en-24-oyl-CoA (C21912, C45H70N7O19P3S)

Substrate-product pairs:
- 7beta-Hydroxy-3-oxochol-24-oyl-CoA / 7beta-Hydroxy-3-oxochol-4-en-24-oyl-CoA (RC00145)

Name of this reaction: 7beta-hydroxy-3-oxochol-24-oyl-CoA Delta4-oxidoreductase
KEGG reaction R12111

Enzymes:
- 7beta-hydroxy-3-oxochol-24-oyl-CoA 4-desaturase (EC 1.3.1.116)
